PKP2 (Homo sapiens): relations recorded in PhosphoSitePlus

PKP2 has its phosphorylation controlled by MAP3K7 [PMID 12941695, 18180459, 21983960, 22251793, 23186163, 24719451 and 1 more].